Type: antibody

Targets:
- B7-H3 (CD276) (antibody, binding, selective; pKd 7.7; monkey; PMID 22615450)
- B7-H3 (CD276) [CD276] (antibody, binding, selective; pKd 7.6; human; PMID 22615450)

Ligand: enoblituzumab